MNXR130229: pancreatic ribonuclease

Reaction: 3'-UMP + cytidine = Uridine monophosphate-cytidine + H2O
Not balanced or not checked.
EC numbers: 4.6.1.18 (pancreatic ribonuclease)

The same reaction in each source database:
- SABIO-RK 11041: H2O + Uridine monophosphate-cytidine = Cytidine + Uridine 3'-phosphate
